Nickel import ATP-binding protein NikE (nikE, b3480, UniProt P33594)

Organism: Escherichia coli K-12 MG1655
EC: 7.2.2.11
Location: Cell inner membrane; Peripheral membrane protein
General function: Involved in nucleotide binding
Specific function: Part of the ABC transporter complex NikABCDE involved in nickel import. Responsible for energy coupling to the transport system

Reactions:
ADP + Phosphate + 4 Hydrogen ion + Heme + Nickel(2+) + Iron chelate + Taurine + Molybdate + Magnesium + Fe3+ + Potassium + Polyamine + vitamin B12 + Sulfate + glycerol-3-phosphate + Phosphonate + D-Maltose <=> Adenosine triphosphate + 3 Hydrogen ion + Water (R00086; PMID 21988831)

Metabolites:
Adenosine triphosphate; ADP; Hydrogen ion; Inorganic phosphate; Nickel; Phosphate; Water

Gene Ontology:
Component: cell part; membrane; plasma membrane
Function: adenyl nucleotide binding; adenyl ribonucleotide binding; ATP binding; ATPase activity; binding; catalytic activity; cation binding; cation transmembrane transporter activity; di-, tri-valent inorganic cation transmembrane transporter activity; hydrolase activity; hydrolase activity, acting on acid anhydrides; hydrolase activity, acting on acid anhydrides, in phosphorus-containing anhydrides; inorganic cation transmembrane transporter activity; ion binding; ion transmembrane transporter activity; metal ion binding; nickel ion binding; nickel ion transmembrane transporter activity; nickel-transporting ATPase activity; nucleoside binding; nucleoside-triphosphatase activity; nucleotide binding; purine nucleoside binding; pyrophosphatase activity; substrate-specific transmembrane transporter activity; transition metal ion binding; transmembrane transporter activity; transporter activity
Process: cation transport; establishment of localization; ion transport; metal ion transport; nickel ion transport; transition metal ion transport; transport

References:
PMID 9278503, PMID 16738553, PMID 7934931, PMID 8041620